HCN4 (Homo sapiens): relations recorded in HumanCyc
Pathway Commons derived these pairs by rule from the database's reactions. Any PMIDs belong to those reactions, and may not test the pair.

HCN4 catalyses a step that follows the step catalysed by ATP1A1 [PMID 2430951, 2477373, 2559024, 2838329, 8798450, 8918259 and 64 more]; ATP1A2 [PMID 2430951, 2477373, 2559024, 2838329, 8798450, 8918259 and 64 more]; ATP1A3 [PMID 2430951, 2477373, 2559024, 2838329, 8798450, 8918259 and 64 more]; ATP1A4 [PMID 2430951, 2477373, 2559024, 2838329, 8798450, 8918259 and 64 more]; ATP1B1 [PMID 2430951, 2477373, 2559024, 2838329, 8798450, 8918259 and 64 more]; ATP1B2 [PMID 2430951, 2477373, 2559024, 2838329, 8798450, 8918259 and 64 more]; ATP1B3 [PMID 2430951, 2477373, 2559024, 2838329, 8798450, 8918259 and 64 more]; FXYD2 [PMID 2430951, 2477373, 2559024, 2838329, 8798450, 8918259 and 64 more]; NKAIN1; NKAIN2; NKAIN3; NKAIN4; SLC24A2; SLC24A3; SLC24A4; SLC24A5 [PMID 9023774, 9230439, 9452476, 9831708, 10025409, 10219239 and 52 more]; SLC8A1; SLC8A2.
HCN4 catalyses a step that precedes the step catalysed by ATP1A1 [PMID 2430951, 2477373, 2559024, 2838329, 8798450, 8918259 and 64 more]; ATP1A2 [PMID 2430951, 2477373, 2559024, 2838329, 8798450, 8918259 and 64 more]; ATP1A3 [PMID 2430951, 2477373, 2559024, 2838329, 8798450, 8918259 and 64 more]; ATP1A4 [PMID 2430951, 2477373, 2559024, 2838329, 8798450, 8918259 and 64 more]; ATP1B1 [PMID 2430951, 2477373, 2559024, 2838329, 8798450, 8918259 and 64 more]; ATP1B2 [PMID 2430951, 2477373, 2559024, 2838329, 8798450, 8918259 and 64 more]; ATP1B3 [PMID 2430951, 2477373, 2559024, 2838329, 8798450, 8918259 and 64 more]; FXYD2 [PMID 2430951, 2477373, 2559024, 2838329, 8798450, 8918259 and 64 more]; NKAIN1; NKAIN2; NKAIN3; NKAIN4; SLC24A2; SLC24A3; SLC24A4; SLC24A5; SLC8A1; SLC8A2.
HCN4 controls transport of the chemical sodium(1+).